Carboxyphosphonopyruvate (cpd17932) in ModelSEED biochemistry

formula C4H2O7P, charge -3; SMILES O=C([O-])C(=O)CP(=O)([O-])C(=O)[O-]; InChIKey YTKWPNBYPYOWCP-UHFFFAOYSA-K

Synonyms: carboxyphosphinopyruvate

KEGG C17946; MetaCyc CPD-11740

Formed in:
- CO2 + (Hydroxyphosphinyl)pyruvate => H+ + Carboxyphosphonopyruvate (rxn14022, EC 2.7.8.23)
- Carboxyphosphonoenolpyruvate <=> Carboxyphosphonopyruvate (rxn14060, EC 2.7.8.23)